methylglyoxal degradation III

Organisms with evidence: Cyberlindnera mrakii, Escherichia coli K-12 substr. MG1655, Homo sapiens, Synechococcus sp. PCC 7002, Thermoanaerobacterium thermosaccharolyticum
Source: MetaCyc

Identifier: PWY-5453
Pathway class: Methylglyoxal Detoxification
Part of: superpathway of methylglyoxal degradation
Linked pathways: methylglyoxal -> L-threonine degradation III (to methylglyoxal)
Expected taxonomic range: Bacteria; Eukaryota
References: PMID 12583903, 12123834, 12604212, 10597025, 3920199, 16077126, 9095467, 10510318, 6183251, 1537826, 16919, 16804176, 2644239

Summary:
General Background

Methylglyoxal is produced in small amounts during glycolysis (via glycerone phosphate), fatty acid metabolism (via acetone), and protein metabolism (via aminoacetone). Methylglyoxal is highly toxic, most likely as a result of its interaction with protein side chains (see [PMID 10597025] for a review). There are several pathways for the detoxification of methylglyoxal, based on different enzymes that are able to convert methylglyoxal to less toxic compounds. These enzymes include glyoxalase enzymes, methylglyoxal reductases, aldose reductases, aldehyde reductases and methylglyoxal dehydrogenases.

About This Pathway

There are several pathways for the removal of methylglyoxal. In this pathway, methylglyoxal is reduced to acetol by the action of various enymes possessing L-glyceraldehyde 3-phosphate reductase activity. Most of the enzymes that have been characterized with this activity belong to the family of NADPH-dependent aldo-keto reductases (AKRs). For example, the human aldose reductase (EC 1.1.1.21) and aldehyde reductase (EC 1.1.1.2) are both capable of reducing methylglyoxal to acetol [PMID 1537826]. Other mammalian AKRs that were shown to catalyze this reaction include AKR1, AKR1A, AKR1B1, AKR7, AKR7A2 and AKR7A5 [PMID 16919, 10510318, 12123834, 12604212].

Several Escherichia coli K-12 enzymes homologous to the mammalian AKRs have also been shown to catalyze the same reaction [PMID 9095467]. Overexpression of the aldo-keto reductase AKR14A1, encoded by the yghZ gene, leads to increased resistance to methylglyoxal [PMID 12583903]. In addition, three other genes ( yeaE, dkgA, and dkgB) were shown to encode proteins with similar activities [PMID 16077126]. All four proteins were purified, and shown to catalyze the reaction in vitro, in the presence of NADPH. A similar enzyme has been identified in cyanobacteria [PMID 16804176].

A variation has been found in the Saccharomycete fungus Cyberlindnera mrakii, in which an NADH-dependent methylglyoxal reductase has been documented [Inoue92].

Prolonged incubations of Escherichia coli cell-free extracts with methylglyoxal resulted in conversion of acetol to (S)-propane-1,2-diol [PMID 16077126]. The enzyme proposed to catalyze this reaction is L-1,2-propanediol dehydrogenase / glycerol dehydrogenase [PMID 6183251, 3920199]. A similar conversion has been observed in other microorganisms, such as Thermoanaerobacterium thermosaccharolyticum [Cameron86]. In bacteria (S)-propane-1,2-diol is a dead-end metabolite and exits the cell rapidly [PMID 2644239].

The same reaction has also been observed in mammalian systems, where it is catalyzed by aldose reductase [PMID 1537826]. In mammals (S)-propane-1,2-diol is metabolized in the liver to L-lactate [PMID 1537826].

Reactions in order:
1. H+ + methylglyoxal + NADPH => hydroxyacetone + NADP+ (EC 1.1.1.21; RXN0-4281)
   enzyme: methylglyoxal reductase [Arabidopsis thaliana], encoded by SDR2b (At2g24190), ChlADR (At3g04000)
   enzyme: methylglyoxal reductase [Arabidopsis thaliana], encoded by ChlADR (At1g54870), AKR4C9 (At2g37770); located in chloroplast
   enzyme: methylglyoxal reductase [Arabidopsis thaliana], encoded by AKR4C8 (At2g37760); located in cytosol
   enzyme: methylglyoxal reductase [Escherichia coli], encoded by dkgB (b0207), yeaE (b1781), dkgA (b3012), yqhD (b3011); located in cytosol
   enzyme: methylglyoxal reductase [Homo sapiens], encoded by AKR1B1 (P15121)
   enzyme: methylglyoxal reductase [Escherichia coli], encoded by gpr (b3001)
2. hydroxyacetone + NADH + H+ <=> (S)-propane-1,2-diol + NAD+ (RXN-8632)
   enzyme: L-1,2-propanediol reductase [Homo sapiens], encoded by AKR1B1 (P15121)
   enzyme: L-1,2-propanediol dehydrogenase [Escherichia coli], encoded by gldA (b3945); located in cytosol

Genes (11): SDR2b, ChlADR, AKR4C8, dkgB, yeaE, AKR1B1, gpr, AKR4C9, dkgA, yqhD, gldA
